Secondary Metabolites: Glyoxylate Cycle (SMP0000983, PW000967)

Organism: Escherichia coli
Category: Metabolite Pathway / Metabolic

Summary:
The glyoxylate cycle starts with the interaction of Acetyl-Coa with a water molecule and Oxalacetic acid interact through a Citrate synthase resulting in a release of a coenzyme a and citric acid. The citric acid gets dehydrated through a citrate hydro-lyase resulting in the release of a water molecule and cis-Aconitic acid. The cis-Aconitic acid is then hydrated in an reversible reaction through an aconitate hydratase resulting in an Isocitric acid. The isocitric acid then interacts in a reversible reaction through isocitrate lyase resulting in the release of a succinic acid and a glyoxylic acid. The glyoxylic acid then reacts in a reversible reaction with an acetyl-coa, and a water molecule in a reversible reaction, resulting in a release of a coenzyme A, a hydrogen ion and an L-malic acid. The L-malic acid interacts in a reversible reaction through a NAD driven malate dehydrogenase resulting in the release of NADH, a hydrogen ion and an Oxalacetic acid.

Proteins:
Malate synthase G (glcB, P37330); Aconitate hydratase 1 (acnA, P25516); Isocitrate lyase (aceA, P0A9G6); Uncharacterized protein ybhJ (ybhJ, P75764); Citrate synthase monomer (gltA, P0ABH7); Malate dehydrogenase (mdh, P61889); Aconitate hydratase 2 (acnB, P36683)

Metabolites:
Acetyl-CoA; Citric acid; Coenzyme A; Glyoxylic acid; Hydrogen Ion; Hydroxypropanedioic acid; Isocitric acid; L-Malic acid; NAD; NADH; Oxalacetic acid; Succinic acid; Water; cis-Aconitic acid; trans-Aconitic acid

Reactions and transport:
1. Water + Oxalacetic acid + Acetyl-CoA => Coenzyme A + Citric acid + Hydrogen Ion; enzyme: citrate synthase (gltA)
2. Citric acid => Water + cis-Aconitic acid; enzyme: Citrate hydro-lyase (acnB), Citrate hydro-lyase (cis-aconitate-forming) (acnA); EC 4.2.1.3
3. cis-Aconitic acid => trans-Aconitic acid; spontaneous
4. Water + cis-Aconitic acid <=> Isocitric acid; enzyme: aconitate hydratase (acnA, acnB, ybhJ); EC 4.2.1.3
5. Isocitric acid <=> Succinic acid + Glyoxylic acid; enzyme: isocitrate lyase (aceA); EC 4.1.3.1
6. Glyoxylic acid + Water + Acetyl-CoA => Coenzyme A + L-Malic acid + Hydrogen Ion; enzyme: Malate synthase G (glcB); EC 2.3.3.9
7. L-Malic acid + NAD => NADH + Hydrogen Ion + Oxalacetic acid; enzyme: malate dehydrogenase (mdh); EC 1.1.1.37

Regulation:
Hydroxypropanedioic acid inhibits (-) isocitrate lyase (aceA)

References:
PMID 2512996, PMID 6389540, PMID 6329757, PMID 6378912, PMID 9421904, PMID 1541275, PMID 9097039, PMID 8202364, PMID 9278503, PMID 16738553, PMID 7925370, PMID 6343122, PMID 8905232, PMID 7028159, PMID 8108402, PMID 9199437, PMID 3290857, PMID 3049537, PMID 3050899